A53868 (cpd23668) in ModelSEED biochemistry

formula C11H22N3O5P, charge 0, mass 307.0; SMILES COP(=O)([O-])C(C)=NC(=O)[C@H](CC(C)C)NC(=O)C[NH3+]; InChIKey TYBDXGRUHWYRRJ-VIFPVBQESA-N

Synonyms: dehydrophos

MetaCyc CPD-12974

Formed in:
- S-Adenosyl-L-methionine + desmethyl dehydrophos => S-Adenosyl-homocysteine + H+ + A53868 (rxn22315, EC 2.1.1.-, 2.1.1.M5)
- H+ + Charged-GLY-tRNAs + 1-[(2S)-2-amino-4-methylpentanamido]ethenyl(methoxy)phosphinate <=> A53868 + GLY-tRNAs (rxn60440)